PPEF2 (protein phosphatase, EF-hand calcium binding domain 2)
Signalling relations curated in SPIKE. Organism: Homo sapiens.

Interacts with: CALM1 (IP) [PMID 12051765]